A compound

[Properties]
* Formula: C22H33NO3
* Exact mass: 359.2460
* Mol weight: 359.50

[Classification]
* Phytochemical compounds > Alkaloids > Alkaloids derived by amination reactions > Terpenoid alkaloids

This compound is Napelline.
KEGG compound C08700

[Cross-references]
* CAS: 5008-52-6
* PubChem: 10893
* ChEBI: 7469
* KNApSAcK: C00001656
* J-GLOBAL: J8.796C
